MNXR97269: Digalactosyldiacylglycerol synthase (n-C18 1)

Reaction: UDP (MNXM1102128) + Digalactosyl-diacylglycerol(n-C18 1) (MNXM147091) = UDP-alpha-D-galactose (MNXM1104754) + 1,2-Diacyl-3-beta-D-galactosyl-sn-glycerol (n-C18 1) (MNXM146473)
Not balanced or not checked.
Compounds:
- UDP (MNXM1102128; chebi:58223), C9H11N2O12P2, charge -3, SMILES O=C1C=CN([C@@H]2O[C@H](COP(=O)([O-])OP(=O)([O-])[O-])[C@@H](O)[C@H]2O)C(=O)N1
- Digalactosyl-diacylglycerol(n-C18 1) (MNXM147091; biggM:dgdg181_9)
- UDP-alpha-D-galactose (MNXM1104754; chebi:66914), C15H22N2O17P2, charge -2, SMILES O=C1C=CN([C@@H]2O[C@H](COP(=O)([O-])OP(=O)([O-])O[C@H]3O[C@H](CO)[C@H](O)[C@H](O)[C@H]3O)[C@@H](O)[C@H]2O)C(=O)N1
- 1,2-Diacyl-3-beta-D-galactosyl-sn-glycerol (n-C18 1) (MNXM146473; biggM:mgdg181_9)

The same reaction in each source database:
- BiGG DGDG181_9 (Digalactosyldiacylglycerol synthase (n-C18 1)): UDP C9H11N2O12P2 + Digalactosyl-diacylglycerol(n-C18 1) = UDPgalactose + 1,2-Diacyl-3-beta-D-galactosyl-sn-glycerol (n-C18 1)
